Equation: 4 porphobilinogen + H2O = hydroxymethylbilane + 4 NH4(+)
Left side:
- 4 x porphobilinogen [porphobilinogen(1−)]: CHEBI:58126; formula C10H13N2O4, charge -1; SMILES [NH3+]Cc1[nH]cc(CCC(=O)[O-])c1CC(=O)[O-]
- H2O [water]: CHEBI:15377; formula H2O, charge 0; SMILES O
Right side:
- hydroxymethylbilane [preuroporphyrinogen(8−)]: CHEBI:57845; formula C40H38N4O17, charge -8; SMILES O=C([O-])CCc1c[nH]c(Cc2[nH]c(Cc3[nH]c(Cc4[nH]c(CO)c(CC(=O)[O-])c4CCC(=O)[O-])c(CC(=O)[O-])c3CCC(=O)[O-])c(CC(=O)[O-])c2CCC(=O)[O-])c1CC(=O)[O-]
- 4 x NH4(+) [ammonium]: CHEBI:28938; formula H4N, charge 1; SMILES [NH4+]
Reaction SMILES (left to right): [NH3+]CC1=C(CC(=O)[O-])C(CCC(=O)[O-])=CN1.[NH3+]CC1=C(CC(=O)[O-])C(CCC(=O)[O-])=CN1.[NH3+]CC1=C(CC(=O)[O-])C(CCC(=O)[O-])=CN1.[NH3+]CC1=C(CC(=O)[O-])C(CCC(=O)[O-])=CN1.[H]O[H]>>O=C([O-])CCC1=CNC(CC2=C(CCC(=O)[O-])C(CC(=O)[O-])=C(CC3=C(CCC(=O)[O-])C(CC(=O)[O-])=C(CC4=C(CCC(=O)[O-])C(CC(=O)[O-])=C(CO)N4)N3)N2)=C1CC(=O)[O-].[H][N+]([H])([H])[H].[H][N+]([H])([H])[H].[H][N+]([H])([H])[H].[H][N+]([H])([H])[H]
Status: approved, chemically balanced.

Enzymes curated in Swiss-Prot (477 proteins, 475 organisms):
- Escherichia coli (strain K12): hemC (P06983; experimental; PMID:3052434)
- Homo sapiens (Human): HMBS (P08397; physiological direction left-to-right; experimental; PMID:18004775, PMID:18936296, PMID:19138865, PMID:23815679)
- Rattus norvegicus (Rat): Hmbs (P19356; physiological direction left-to-right; experimental; PMID:9344466)
- Acetivibrio thermocellus (strain ATCC 27405 / DSM 1237 / JCM 9322 / NBRC 103400 / NCIMB 10682 / NRRL B-4536 / VPI 7372) (Clostridium thermocellum): hemC (A3DIF0; by sequence model)
- Acidithiobacillus ferrooxidans (strain ATCC 23270 / DSM 14882 / CIP 104768 / NCIMB 8455) (Ferrobacillus ferrooxidans (strain ATCC 23270)): hemC (B7JBH8; by sequence model)
- Acidithiobacillus ferrooxidans (strain ATCC 53993 / BNL-5-31) (Leptospirillum ferrooxidans (ATCC 53993)): hemC (B5ERN6; by sequence model)
- Acidothermus cellulolyticus (strain ATCC 43068 / DSM 8971 / 11B): hemC (A0LRF1; by sequence model)
- Acinetobacter baylyi (strain ATCC 33305 / BD413 / ADP1): hemC (Q6FFA9; by sequence model)
- Actinobacillus succinogenes (strain ATCC 55618 / DSM 22257 / CCUG 43843 / 130Z): hemC (A6VL87; by sequence model)
- Aeropyrum pernix (strain ATCC 700893 / DSM 11879 / JCM 9820 / NBRC 100138 / K1): hemC (Q9Y9J0)
- Agrobacterium fabrum (strain C58 / ATCC 33970) (Agrobacterium tumefaciens (strain C58)): hemC (Q8UC46; by sequence model)
- Albidiferax ferrireducens (strain ATCC BAA-621 / DSM 15236 / T118) (Rhodoferax ferrireducens): hemC (Q21XQ9; by sequence model)
- Alcanivorax borkumensis (strain ATCC 700651 / DSM 11573 / NCIMB 13689 / SK2): hemC (Q0VM28; by sequence model)
- Aliarcobacter butzleri (strain RM4018) (Arcobacter butzleri): hemC (A8ERI4; by sequence model)
- Aliivibrio fischeri (strain ATCC 700601 / ES114) (Vibrio fischeri): hemC (Q5E8T5; by sequence model)
- Aliivibrio fischeri (strain MJ11) (Vibrio fischeri): hemC (B5FF97; by sequence model)
- Aliivibrio salmonicida (strain LFI1238) (Vibrio salmonicida (strain LFI1238)): hemC (B6EPK1; by sequence model)
- Alkalilimnicola ehrlichii (strain ATCC BAA-1101 / DSM 17681 / MLHE-1): hemC (Q0A577; by sequence model)
- Alkaliphilus metalliredigens (strain QYMF): hemC (A6TJD5; by sequence model)
- Alkaliphilus oremlandii (strain OhILAs) (Clostridium oremlandii (strain OhILAs)): hemC (A8MGE4; by sequence model)
- Aquifex aeolicus (strain VF5): hemC (O66621)
- Arabidopsis thaliana (Mouse-ear cress): HEMC (Q43316; physiological direction left-to-right; curator inference; PMID:8192681)
- Archaeoglobus fulgidus (strain ATCC 49558 / DSM 4304 / JCM 9628 / NBRC 100126 / VC-16): hemC (O29026)
- Bacillus anthracis: hemC (Q81LC7; by sequence model)
- Bacillus anthracis (strain A0248): hemC (C3P9E9; by sequence model)
- Bacillus anthracis (strain CDC 684 / NRRL 3495): hemC (C3L6Z5; by sequence model)
- Bacillus cereus (strain 03BB102): hemC (C1ETR0; by sequence model)
- Bacillus cereus (strain AH187): hemC (B7HQM4; by sequence model)
- Bacillus cereus (strain AH820): hemC (B7JQ57; by sequence model)
- Bacillus cereus (strain ATCC 10987 / NRS 248): hemC (Q72ZW2; by sequence model)
- Bacillus cereus (strain ATCC 14579 / DSM 31 / CCUG 7414 / JCM 2152 / NBRC 15305 / NCIMB 9373 / NCTC 2599 / NRRL B-3711): hemC (Q817R0; by sequence model)
- Bacillus cereus (strain B4264): hemC (B7HE96; by sequence model)
- Bacillus cereus (strain G9842): hemC (B7IIX5; by sequence model)
- Bacillus cereus (strain Q1): hemC (B9IZ39; by sequence model)
- Bacillus cereus (strain ZK / E33L): hemC (Q633Y0; by sequence model)
- Bacillus cytotoxicus (strain DSM 22905 / CIP 110041 / 391-98 / NVH 391-98): hemC (A7GTE5; by sequence model)
- Bacillus licheniformis (strain ATCC 14580 / DSM 13 / JCM 2505 / CCUG 7422 / NBRC 12200 / NCIMB 9375 / NCTC 10341 / NRRL NRS-1264 / Gibson 46): hemC (Q65GK1; by sequence model)
- Bacillus mycoides (strain KBAB4) (Bacillus weihenstephanensis): hemC (A9VIT8; by sequence model)
- Bacillus pumilus (strain SAFR-032): hemC (A8FFV2; by sequence model)
- Bacillus subtilis (strain 168): hemC (P16616)
- Bacillus thuringiensis (strain Al Hakam): hemC (A0RJ81; by sequence model)
- Bacillus thuringiensis subsp. konkukian (strain 97-27): hemC (Q6HD62; by sequence model)
- Bacillus velezensis (strain DSM 23117 / BGSC 10A6 / LMG 26770 / FZB42) (Bacillus amyloliquefaciens subsp. plantarum): hemC (A7Z7A5; by sequence model)
- Baumannia cicadellinicola subsp. Homalodisca coagulata: hemC (Q1LU25; by sequence model)
- Blochmanniella floridana: hemC (Q7VRM4; by sequence model)
- Blochmanniella pennsylvanica (strain BPEN): hemC (Q491Z6; by sequence model)
- Bordetella bronchiseptica (strain ATCC BAA-588 / NCTC 13252 / RB50) (Alcaligenes bronchisepticus): hemC (Q7WKM1; by sequence model)
- Bordetella parapertussis (strain 12822 / ATCC BAA-587 / NCTC 13253): hemC (Q7W785; by sequence model)
- Bordetella pertussis (strain Tohama I / ATCC BAA-589 / NCTC 13251): hemC (Q7VVU9; by sequence model)
- Bordetella petrii (strain ATCC BAA-461 / DSM 12804 / CCUG 43448 / CIP 107267 / Se-1111R): hemC (A9IKF3; by sequence model)
- Bos taurus (Bovine): HMBS (Q2KIN5; physiological direction left-to-right; by similarity)
- Brevibacillus brevis (strain 47 / JCM 6285 / NBRC 100599): hemC (C0ZAH1; by sequence model)
- Brucella abortus (strain 2308): hemC (Q2YLM5; by sequence model)
- Brucella abortus (strain S19): hemC (B2S842; by sequence model)
- Brucella abortus biovar 1 (strain 9-941): hemC (Q57B08; by sequence model)
- Brucella anthropi (strain ATCC 49188 / DSM 6882 / CCUG 24695 / JCM 21032 / LMG 3331 / NBRC 15819 / NCTC 12168 / Alc 37) (Ochrobactrum anthropi): hemC (A6WXJ2; by sequence model)
- Brucella canis (strain ATCC 23365 / NCTC 10854 / RM-666): hemC (A9M8M2; by sequence model)
- Brucella melitensis biotype 1 (strain ATCC 23456 / CCUG 17765 / NCTC 10094 / 16M): hemC (Q8YJB0; by sequence model)
- Brucella melitensis biotype 2 (strain ATCC 23457): hemC (C0RFD1; by sequence model)
- Brucella ovis (strain ATCC 25840 / 63/290 / NCTC 10512): hemC (A5VSL5; by sequence model)
- Brucella suis (strain ATCC 23445 / NCTC 10510): hemC (B0CID9; by sequence model)
- Brucella suis biovar 1 (strain 1330): hemC (Q8FYI6; by sequence model)
- Buchnera aphidicola subsp. Acyrthosiphon pisum (strain 5A): hemC (B8D8F3; by sequence model)
- Buchnera aphidicola subsp. Acyrthosiphon pisum (strain APS) (Acyrthosiphon pisum symbiotic bacterium): hemC (P57651)
- Buchnera aphidicola subsp. Acyrthosiphon pisum (strain Tuc7): hemC (B8D8B0; by sequence model)
- Burkholderia ambifaria (strain ATCC BAA-244 / DSM 16087 / CCUG 44356 / LMG 19182 / AMMD) (Burkholderia cepacia (strain AMMD)): hemC (Q0BCU9; by sequence model)
- Burkholderia cenocepacia (strain ATCC BAA-245 / DSM 16553 / LMG 16656 / NCTC 13227 / J2315 / CF5610) (Burkholderia cepacia (strain J2315)): hemC (B4E8C4; by sequence model)
- Burkholderia mallei (strain ATCC 23344): hemC (Q62LC0; by sequence model)
- Burkholderia mallei (strain NCTC 10229): hemC (A2SAH5; by sequence model)
- Burkholderia mallei (strain NCTC 10247): hemC (A3MLK5; by sequence model)
- Burkholderia mallei (strain SAVP1): hemC (A1V5U0; by sequence model)
- Burkholderia orbicola (strain MC0-3): hemC (B1JWR0; by sequence model)
- Burkholderia pseudomallei (strain 1106a): hemC (A3NSN6; by sequence model)
- Burkholderia pseudomallei (strain 1710b): hemC (Q3JUW3; by sequence model)
- Burkholderia pseudomallei (strain 668): hemC (A3N700; by sequence model)
- Burkholderia pseudomallei (strain K96243): hemC (Q63W73; by sequence model)
- Burkholderia thailandensis (strain ATCC 700388 / DSM 13276 / CCUG 48851 / CIP 106301 / E264): hemC (Q2T071; by sequence model)
- Burkholderia vietnamiensis (strain G4 / LMG 22486) (Burkholderia cepacia (strain R1808)): hemC (A4JGV4; by sequence model)
- Caldicellulosiruptor saccharolyticus (strain ATCC 43494 / DSM 8903 / Tp8T 6331): hemC (A4XK06; by sequence model)
- Caldivirga maquilingensis (strain ATCC 700844 / DSM 13496 / JCM 10307 / IC-167): hemC (A8MDU3; by sequence model)
- Campylobacter concisus (strain 13826): hemC (A7ZD37; by sequence model)
- Campylobacter curvus (strain 525.92): hemC (A7GYU4; by sequence model)
- Campylobacter fetus subsp. fetus (strain 82-40): hemC (A0RNT3; by sequence model)
- Campylobacter hominis (strain ATCC BAA-381 / DSM 21671 / CCUG 45161 / LMG 19568 / NCTC 13146 / CH001A): hemC (A7I1S0; by sequence model)
- Campylobacter jejuni (strain RM1221): hemC (Q5HVM1; by sequence model)
- Campylobacter jejuni subsp. doylei (strain ATCC BAA-1458 / RM4099 / 269.97): hemC (A7H4J7; by sequence model)
- Campylobacter jejuni subsp. jejuni serotype O:2 (strain ATCC 700819 / NCTC 11168): hemC (Q9PHW9)
- Campylobacter jejuni subsp. jejuni serotype O:23/36 (strain 81-176): hemC (A1VYQ4; by sequence model)
- Campylobacter jejuni subsp. jejuni serotype O:6 (strain 81116 / NCTC 11828): hemC (A8FKW8; by sequence model)
- Campylobacter lari (strain RM2100 / D67 / ATCC BAA-1060): hemC (B9KGA9; by sequence model)
- Candida albicans (strain SC5314 / ATCC MYA-2876) (Yeast): HEM3 (O94048)
- Candida glabrata (strain ATCC 2001 / BCRC 20586 / JCM 3761 / NBRC 0622 / NRRL Y-65 / CBS 138) (Yeast) (Nakaseomyces glabratus): HEM3 (Q6FNR4)
- Carboxydothermus hydrogenoformans (strain ATCC BAA-161 / DSM 6008 / Z-2901): hemC (Q3ACT3; by sequence model)
- Caulobacter sp. (strain K31): hemC (B0T287; by sequence model)
- Caulobacter vibrioides (strain ATCC 19089 / CIP 103742 / CB 15) (Caulobacter crescentus): hemC (Q9ABZ8; by sequence model)
- Caulobacter vibrioides (strain NA1000 / CB15N) (Caulobacter crescentus): hemC (B8GXG1; by sequence model)
- Chlamydia muridarum (strain MoPn / Nigg): hemC (Q9PK95)
- Chlamydia pneumoniae (Chlamydophila pneumoniae): hemC (Q9Z9C9)
- Chlamydia trachomatis serovar D (strain ATCC VR-885 / DSM 19411 / UW-3/Cx): hemC (O84301)
- Chlorobaculum parvum (strain DSM 263 / NCIMB 8327) (Chlorobium vibrioforme subsp. thiosulfatophilum): hemC (P28464)
- Chlorobaculum tepidum (strain ATCC 49652 / DSM 12025 / NBRC 103806 / TLS) (Chlorobium tepidum): hemC (Q8KCJ4; by sequence model)
- Chlorobium chlorochromatii (strain CaD3): hemC (Q3AQF5; by sequence model)
- Chlorobium limicola (strain DSM 245 / NBRC 103803 / 6330): hemC (B3EIN1; by sequence model)
- Chlorobium luteolum (strain DSM 273 / BCRC 81028 / 2530) (Pelodictyon luteolum): hemC (Q3B2Z5; by sequence model)
- Chlorobium phaeobacteroides (strain BS1): hemC (B3EPK0; by sequence model)
- Chlorobium phaeobacteroides (strain DSM 266 / SMG 266 / 2430): hemC (A1BHD6; by sequence model)
- Chlorobium phaeovibrioides (strain DSM 265 / 1930) (Prosthecochloris vibrioformis (strain DSM 265)): hemC (A4SFJ8; by sequence model)
- Chloroherpeton thalassium (strain ATCC 35110 / GB-78): hemC (B3QWI1; by sequence model)
- Chromobacterium violaceum (strain ATCC 12472 / DSM 30191 / JCM 1249 / CCUG 213 / NBRC 12614 / NCIMB 9131 / NCTC 9757 / MK): hemC (Q7P207; by sequence model)
- Citrifermentans bemidjiense (strain ATCC BAA-1014 / DSM 16622 / JCM 12645 / Bem) (Geobacter bemidjiensis): hemC (B5EBG8; by sequence model)
- Clostridioides difficile (strain 630) (Peptoclostridium difficile): hemC (Q180R9; by sequence model)
- Clostridium acetobutylicum (strain ATCC 824 / DSM 792 / JCM 1419 / IAM 19013 / LMG 5710 / NBRC 13948 / NRRL B-527 / VKM B-1787 / 2291 / W): hemC (Q97MU4; by sequence model)
- Clostridium beijerinckii (strain ATCC 51743 / NCIMB 8052) (Clostridium acetobutylicum): hemC (A6LSY5; by sequence model)
- Clostridium botulinum (strain 657 / Type Ba4): hemC (C3L2Z3; by sequence model)
- Clostridium botulinum (strain ATCC 19397 / Type A): hemC (A7FSG8; by sequence model)
- Clostridium botulinum (strain Alaska E43 / Type E3): hemC (B2UXC4; by sequence model)
- Clostridium botulinum (strain Eklund 17B / Type B): hemC (B2TPD7; by sequence model)
- Clostridium botulinum (strain Hall / ATCC 3502 / NCTC 13319 / Type A): hemC (A5I0B2; by sequence model)
- Clostridium botulinum (strain Kyoto / Type A2): hemC (C1FVB9; by sequence model)
- Clostridium botulinum (strain Langeland / NCTC 10281 / Type F): hemC (A7GBW3; by sequence model)
- Clostridium botulinum (strain Loch Maree / Type A3): hemC (B1KY15; by sequence model)
- Clostridium botulinum (strain Okra / Type B1): hemC (B1IHD1; by sequence model)
- Clostridium kluyveri (strain NBRC 12016): hemC (B9DZL6; by sequence model)
- Clostridium novyi (strain NT): hemC (A0Q2B1; by sequence model)
- Clostridium perfringens (strain 13 / Type A): hemC (Q8XKG4; by sequence model)
- Clostridium perfringens (strain ATCC 13124 / DSM 756 / JCM 1290 / NCIMB 6125 / NCTC 8237 / Type A): hemC (Q0TQG4; by sequence model)
- Clostridium perfringens (strain SM101 / Type A): hemC (Q0ST16; by sequence model)
- Colwellia psychrerythraea (strain 34H / ATCC BAA-681) (Vibrio psychroerythus): hemC (Q48AW8; by sequence model)
- Corynebacterium aurimucosum (strain ATCC 700975 / DSM 44827 / CIP 107346 / CN-1) (Corynebacterium nigricans): hemC (C3PKG2; by sequence model)
- Corynebacterium diphtheriae (strain ATCC 700971 / NCTC 13129 / Biotype gravis): hemC (Q6NJK0; by sequence model)
- Corynebacterium efficiens (strain DSM 44549 / YS-314 / AJ 12310 / JCM 11189 / NBRC 100395): hemC (Q8FSF7; by sequence model)
- Corynebacterium glutamicum (strain ATCC 13032 / DSM 20300 / JCM 1318 / BCRC 11384 / CCUG 27702 / LMG 3730 / NBRC 12168 / NCIMB 10025 / NRRL B-2784 / 534): hemC (Q8NT90; by sequence model)
- Corynebacterium glutamicum (strain R): hemC (A4QB59; by sequence model)
- Coxiella burnetii (strain CbuG_Q212) (Coxiella burnetii (strain Q212)): hemC (B6J3T6; by sequence model)
- Coxiella burnetii (strain CbuK_Q154) (Coxiella burnetii (strain Q154)): hemC (B6J6K0; by sequence model)
- Coxiella burnetii (strain Dugway 5J108-111): hemC (A9KDC4; by sequence model)
- Coxiella burnetii (strain RSA 331 / Henzerling II): hemC (A9N910; by sequence model)
- Coxiella burnetii (strain RSA 493 / Nine Mile phase I): hemC (Q83A37; by sequence model)
- Cronobacter sakazakii (strain ATCC BAA-894) (Enterobacter sakazakii): hemC (A7MQJ1; by sequence model)
- Cutibacterium acnes (strain DSM 16379 / KPA171202) (Propionibacterium acnes): hemC (Q6AB05; by sequence model)
- Cytophaga hutchinsonii (strain ATCC 33406 / DSM 1761 / CIP 103989 / NBRC 15051 / NCIMB 9469 / D465): hemC (Q11XT5; by sequence model)
- Debaryomyces hansenii (strain ATCC 36239 / CBS 767 / BCRC 21394 / JCM 1990 / NBRC 0083 / IGC 2968) (Yeast) (Torulaspora hansenii): HEM3 (Q6BM23)
- Dechloromonas aromatica (strain RCB): hemC (Q479S8; by sequence model)
- Deinococcus deserti (strain DSM 17065 / CIP 109153 / LMG 22923 / VCD115): hemC (C1CYD9; by sequence model)
- Deinococcus geothermalis (strain DSM 11300 / CIP 105573 / AG-3a): hemC (Q1J288; by sequence model)
- Deinococcus radiodurans (strain ATCC 13939 / DSM 20539 / JCM 16871 / CCUG 27074 / LMG 4051 / NBRC 15346 / NCIMB 9279 / VKM B-1422 / R1): hemC (Q9RRY0)
- Desulfitobacterium hafniense (strain DSM 10664 / DCB-2): hemC (B8G2M2; by sequence model)
- Desulfitobacterium hafniense (strain Y51): hemC (Q24VC8; by sequence model)
- Desulforamulus reducens (strain ATCC BAA-1160 / DSM 100696 / MI-1) (Desulfotomaculum reducens): hemC (A4J6H7; by sequence model)
- Desulforudis audaxviator (strain MP104C): hemC (B1I4L8; by sequence model)
- Desulfosudis oleivorans (strain DSM 6200 / JCM 39069 / Hxd3) (Desulfococcus oleovorans): hemC (A8ZWG5; by sequence model)
- Dichelobacter nodosus (strain VCS1703A): hemC (A5EW83; by sequence model)
- Dickeya chrysanthemi (Pectobacterium chrysanthemi) (Erwinia chrysanthemi): hemC (P40129)
- Dictyostelium discoideum (Social amoeba): hemC (Q54P93)
- Ehrlichia canis (strain Jake): hemC (Q3YSA8; by sequence model)
- Ehrlichia chaffeensis (strain ATCC CRL-10679 / Arkansas): hemC (Q2GGC7; by sequence model)
- Enterobacter sp. (strain 638): hemC (A4WG12; by sequence model)
- Eremothecium gossypii (strain ATCC 10895 / CBS 109.51 / FGSC 9923 / NRRL Y-1056) (Yeast) (Ashbya gossypii): HEM3 (Q75DY0)
- Erwinia tasmaniensis (strain DSM 17950 / CFBP 7177 / CIP 109463 / NCPPB 4357 / Et1/99): hemC (B2VG55; by sequence model)
- Escherichia coli (strain 55989 / EAEC): hemC (B7L959; by sequence model)
- Escherichia coli (strain K12 / DH10B): hemC (B1XAH2; by sequence model)
- Escherichia coli (strain K12 / MC4100 / BW2952): hemC (C4ZZ69; by sequence model)
- Escherichia coli (strain SE11): hemC (B6I4E0; by sequence model)
- Escherichia coli O157:H7: hemC (Q8XAP3)
- Escherichia coli O17:K52:H18 (strain UMN026 / ExPEC): hemC (B7NFA7; by sequence model)
- Escherichia coli O45:K1 (strain S88 / ExPEC): hemC (B7MH66; by sequence model)
- Escherichia coli O6:H1 (strain CFT073 / ATCC 700928 / UPEC): hemC (Q8FBP1; by sequence model)
- Escherichia coli O7:K1 (strain IAI39 / ExPEC): hemC (B7NTE0; by sequence model)
- Escherichia coli O8 (strain IAI1): hemC (B7M603; by sequence model)
- Escherichia coli O81 (strain ED1a): hemC (B7N295; by sequence model)
- Escherichia fergusonii (strain ATCC 35469 / DSM 13698 / CCUG 18766 / IAM 14443 / JCM 21226 / LMG 7866 / NBRC 102419 / NCTC 12128 / CDC 0568-73): hemC (B7LU53; by sequence model)
- Euglena gracilis: (P13446)
- Exiguobacterium artemiae (strain DSM 17290 / CCUG 55495 / CIP 109462 / JCM 13490 / 255-15) (Exiguobacterium sibiricum): hemC (B1YJV1; by sequence model)
- Exiguobacterium sp. (strain ATCC BAA-1283 / AT1b): hemC (C4L4J6; by sequence model)
- Francisella philomiragia subsp. philomiragia (strain ATCC 25017 / CCUG 19701 / FSC 153 / O#319-036): hemC (B0TW04; by sequence model)
- Francisella tularensis subsp. holarctica (strain FTNF002-00 / FTA): hemC (A7N9H6; by sequence model)
- Francisella tularensis subsp. holarctica (strain LVS): hemC (Q2A5R3; by sequence model)
- Francisella tularensis subsp. holarctica (strain OSU18): hemC (Q0BP15; by sequence model)
- Francisella tularensis subsp. mediasiatica (strain FSC147): hemC (B2SE34; by sequence model)
- Francisella tularensis subsp. novicida (strain ATCC 15482 / CCUG 33449 / U112): hemC (A0Q481; by sequence model)
- Francisella tularensis subsp. tularensis (strain FSC 198): hemC (Q14JI3; by sequence model)
- Francisella tularensis subsp. tularensis (strain SCHU S4 / Schu 4): hemC (Q5NI31; by sequence model)
- Francisella tularensis subsp. tularensis (strain WY96-3418): hemC (A4IZY4; by sequence model)
- Fusobacterium nucleatum subsp. nucleatum (strain ATCC 25586 / DSM 15643 / BCRC 10681 / CIP 101130 / JCM 8532 / KCTC 2640 / LMG 13131 / VPI 4355): hemC (Q8RFP5; by sequence model)
- Geobacillus kaustophilus (strain HTA426): hemC (Q5KWK6; by sequence model)
- Geobacillus sp. (strain WCH70): hemC (C5D5K7; by sequence model)
- Geobacillus thermodenitrificans (strain NG80-2): hemC (A4IRG5; by sequence model)
- Geobacter metallireducens (strain ATCC 53774 / DSM 7210 / GS-15): hemC (Q39QM7; by sequence model)
- Geobacter sp. (strain M21): hemC (C6DYY8; by sequence model)
- Geobacter sulfurreducens (strain ATCC 51573 / DSM 12127 / PCA): hemC (Q747I1; by sequence model)
- Geotalea daltonii (strain DSM 22248 / JCM 15807 / FRC-32) (Geobacter daltonii): hemC (B9M416; by sequence model)
- Geotalea uraniireducens (strain Rf4) (Geobacter uraniireducens): hemC (A5GCW2; by sequence model)
- Gloeobacter violaceus (strain ATCC 29082 / PCC 7421): hemC (Q7NGF7; by sequence model)
- Hahella chejuensis (strain KCTC 2396): hemC (Q2SQ70; by sequence model)
- Halalkalibacterium halodurans (strain ATCC BAA-125 / DSM 18197 / FERM 7344 / JCM 9153 / C-125) (Bacillus halodurans): hemC (Q9K8G0)
- Halobacterium salinarum (strain ATCC 700922 / JCM 11081 / NRC-1) (Halobacterium halobium): hemC (Q9HMY5)
- Halorhodospira halophila (strain DSM 244 / SL1) (Ectothiorhodospira halophila (strain DSM 244 / SL1)): hemC (A1WVT9; by sequence model)
- Hamiltonella defensa subsp. Acyrthosiphon pisum (strain 5AT): hemC (C4K4E3; by sequence model)
- Helicobacter acinonychis (strain Sheeba): hemC (Q17W61; by sequence model)
- Helicobacter hepaticus (strain ATCC 51449 / 3B1): hemC (Q7VFE9; by sequence model)
- Helicobacter pylori (strain ATCC 700392 / 26695) (Campylobacter pylori): hemC (P56140)
- Helicobacter pylori (strain DSM 105292 / G27): hemC (B5ZA04; by sequence model)
- Helicobacter pylori (strain HPAG1): hemC (Q1CUR5; by sequence model)
- Helicobacter pylori (strain J99 / ATCC 700824) (Campylobacter pylori J99): hemC (Q9ZMJ7)
- Helicobacter pylori (strain P12): hemC (B6JKG8; by sequence model)
- Helicobacter pylori (strain Shi470): hemC (B2US69; by sequence model)
- Histophilus somni (strain 129Pt) (Haemophilus somnus): hemC (Q0I178; by sequence model)
- Histophilus somni (strain 2336) (Haemophilus somnus): hemC (B0UWZ8; by sequence model)
- Hydrogenovibrio crunogenus (strain DSM 25203 / XCL-2) (Thiomicrospira crunogena): hemC (Q31JG5; by sequence model)
- Hyperthermus butylicus (strain DSM 5456 / JCM 9403 / PLM1-5): hemC (A2BL26; by sequence model)
- Hyphomonas neptunium (strain ATCC 15444): hemC (Q0BX92; by sequence model)
- Idiomarina loihiensis (strain ATCC BAA-735 / DSM 15497 / L2-TR): hemC (Q5QUS3; by sequence model)
- Ignicoccus hospitalis (strain KIN4/I / DSM 18386 / JCM 14125): hemC (A8AAB4; by sequence model)
- Klebsiella pneumoniae subsp. pneumoniae (strain ATCC 700721 / MGH 78578): hemC (A6TGI8; by sequence model)
- Klebsiella variicola (strain 342) (Klebsiella pneumoniae): hemC (B5XYL1; by sequence model)
- Kluyveromyces lactis (strain ATCC 8585 / CBS 2359 / DSM 70799 / NBRC 1267 / NRRL Y-1140 / WM37) (Yeast) (Candida sphaerica): HEM3 (Q6CT60)
- Koribacter versatilis (strain Ellin345): hemC (Q1INI6; by sequence model)
- Lachnospira eligens (strain ATCC 27750 / DSM 3376 / VPI C15-48 / C15-B4) (Eubacterium eligens): hemC (C4Z552; by sequence model)
- Laribacter hongkongensis (strain HLHK9): hemC (C1D679; by sequence model)
- Lawsonia intracellularis (strain PHE/MN1-00): hemC (Q1MPL2; by sequence model)
- Legionella pneumophila (strain Lens): hemC (Q5WT65; by sequence model)
- Legionella pneumophila (strain Paris): hemC (Q5X1F2; by sequence model)
- Legionella pneumophila subsp. pneumophila (strain Philadelphia 1 / ATCC 33152 / DSM 7513): hemC (Q5ZRY6; by sequence model)
- Leifsonia xyli subsp. xyli (strain CTCB07): hemC (Q6AHF1; by sequence model)
- Limosilactobacillus reuteri (strain DSM 20016) (Lactobacillus reuteri): hemC (A5VM67; by sequence model)
- Limosilactobacillus reuteri subsp. reuteri (strain JCM 1112) (Lactobacillus reuteri): hemC (B2G9H4; by sequence model)
- Listeria innocua serovar 6a (strain ATCC BAA-680 / CLIP 11262): hemC (Q92BF8; by sequence model)
- Listeria monocytogenes serotype 4a (strain HCC23): hemC (B8DHJ2; by sequence model)
- Listeria monocytogenes serotype 4b (strain CLIP80459): hemC (C1KVK3; by sequence model)
- Listeria monocytogenes serotype 4b (strain F2365): hemC (Q71ZB2; by sequence model)
- Listeria monocytogenes serovar 1/2a (strain ATCC BAA-679 / EGD-e): hemC (Q8Y6X5; by sequence model)
- Listeria welshimeri serovar 6b (strain ATCC 35897 / DSM 20650 / CCUG 15529 / CIP 8149 / NCTC 11857 / SLCC 5334 / V8): hemC (A0AJ05; by sequence model)

Enzyme classification: EC 2.5.1.61, hydroxymethylbilane synthase
Gene Ontology function: GO:0004418 hydroxymethylbilane synthase activity
Cross-references: M-CSA M0260; EcoCyc OHMETHYLBILANESYN-RXN; MetaCyc OHMETHYLBILANESYN-RXN; Reactome R-HSA-189406.4; KEGG R00084
Rhea entry RHEA:13185. (part 1 of 2)
